lipid IVA palmitoyltransferase
Rhea reaction RHEA:74275

Enzyme classification: EC 2.3.1.251, lipid IVA palmitoyltransferase
Equation: a lipid A + a 1,2-diacyl-sn-glycero-3-phosphocholine = a hepta-acyl lipid A + a 2-acyl-sn-glycero-3-phosphocholine
Left side:
- a lipid A [a lipid A(4−)]: CHEBI:193141; formula C26H32N2O25P2R6, charge -4; SMILES *C(=O)O[C@H](*)CC(=O)N[C@H]1[C@H](OC[C@H]2O[C@H](OP(=O)([O-])[O-])[C@H](NC(=O)C[C@@H](*)O)[C@@H](OC(=O)C[C@@H](*)O)[C@@H]2O)O[C@H](CO)[C@@H](OP(=O)([O-])[O-])[C@@H]1OC(=O)C[C@@H](*)OC(*)=O
- a 1,2-diacyl-sn-glycero-3-phosphocholine [1,2-diacyl-sn-glycero-3-phosphocholine]: CHEBI:57643; formula C10H18NO8PR2, charge 0; SMILES [1*]C(=O)OC[C@H](COP(=O)([O-])OCC[N+](C)(C)C)OC([2*])=O
Right side:
- a hepta-acyl lipid A [an acyl-lipid A(4−)]: CHEBI:193142; formula C27H31N2O26P2R7, charge -4; SMILES *C(=O)O[C@H](*)CC(=O)N[C@H]1[C@H](OC[C@H]2O[C@H](OP(=O)([O-])[O-])[C@H](NC(=O)C[C@@H](*)OC(*)=O)[C@@H](OC(=O)C[C@@H](*)O)[C@@H]2O)O[C@H](CO)[C@@H](OP(=O)([O-])[O-])[C@@H]1OC(=O)C[C@@H](*)OC(*)=O
- a 2-acyl-sn-glycero-3-phosphocholine [2-acyl-sn-glycero-3-phosphocholine]: CHEBI:57875; formula C9H19NO7PR, charge 0; SMILES [1*]C(=O)O[C@H](CO)COP(=O)([O-])OCC[N+](C)(C)C
Reaction SMILES (left to right): *C(=O)O[C@H](*)CC(=O)N[C@H]1[C@H](OC[C@H]2O[C@H](OP(=O)([O-])[O-])[C@H](NC(=O)C[C@@H](*)O)[C@@H](OC(=O)C[C@@H](*)O)[C@@H]2O)O[C@H](CO)[C@@H](OP(=O)([O-])[O-])[C@@H]1OC(=O)C[C@@H](*)OC(*)=O.[1*]C(=O)OC[C@]([H])(COP(=O)([O-])OCC[N+](C)(C)C)OC([2*])=O>>*C(=O)O[C@H](*)CC(=O)N[C@H]1[C@H](OC[C@H]2O[C@H](OP(=O)([O-])[O-])[C@H](NC(=O)C[C@@H](*)OC(*)=O)[C@@H](OC(=O)C[C@@H](*)O)[C@@H]2O)O[C@H](CO)[C@@H](OP(=O)([O-])[O-])[C@@H]1OC(=O)C[C@@H](*)OC(*)=O.[1*]C(=O)O[C@H](CO)COP(=O)([O-])OCC[N+](C)(C)C
Status: approved, chemically balanced.
General form of 1 reaction(s):
- lipid A (E. coli) + a 1-hexadecanoyl-2-acyl-sn-glycero-3-phosphocholine = hepta-acyl lipid A (E. coli) + a 2-acyl-sn-glycero-3-phosphocholine (RHEA:46864)

Enzymes curated in Swiss-Prot (57 proteins, 57 organisms):
- Salmonella typhimurium (strain LT2 / SGSC1412 / ATCC 700720): pagP, Lipid A acyltransferase PagP (Q8ZR06; experimental; PMID:9790526)
- Bordetella bronchiseptica (strain ATCC BAA-588 / NCTC 13252 / RB50) (Alcaligenes bronchisepticus): pagP, Lipid A acyltransferase PagP (Q7WFT9; by sequence model)
- Bordetella parapertussis (strain 12822 / ATCC BAA-587 / NCTC 13253): pagP, Lipid A acyltransferase PagP (Q7W4D1; by sequence model)
- Bordetella pertussis (strain CS): pagP, Lipid A acyltransferase PagP (F4LAC2; by sequence model)
- Bordetella pertussis (strain Tohama I / ATCC BAA-589 / NCTC 13251): pagP, Lipid A acyltransferase PagP (Q7VUS0; by sequence model)
- Citrobacter koseri (strain ATCC BAA-895 / CDC 4225-83 / SGSC4696): pagP, Lipid A acyltransferase PagP (A8AJI1; by sequence model)
- Citrobacter rodentium (strain ICC168) (Citrobacter freundii biotype 4280): pagP, Lipid A acyltransferase PagP (D2TMR7; by sequence model)
- Cronobacter sakazakii (Enterobacter sakazakii): pagP, Lipid A acyltransferase PagP (Q3ZUY0; by sequence model)
- Cronobacter sakazakii (strain ATCC BAA-894) (Enterobacter sakazakii): pagP, Lipid A acyltransferase PagP (A7MNQ4; by sequence model)
- Cronobacter turicensis (strain DSM 18703 / CCUG 55852 / LMG 23827 / z3032): pagP, Lipid A acyltransferase PagP (C9XYQ1; by sequence model)
- Dickeya chrysanthemi (strain Ech1591) (Dickeya zeae (strain Ech1591)): pagP, Lipid A acyltransferase PagP (C6CNE4; by sequence model)
- Dickeya dadantii (strain 3937) (Erwinia chrysanthemi (strain 3937)): pagP, Lipid A acyltransferase PagP (E0SLJ5; by sequence model)
- Dickeya zeae (strain Ech586) (Dickeya dadantii (strain Ech586)): pagP, Lipid A acyltransferase PagP (D2C1B0; by sequence model)
- Edwardsiella piscicida: pagP, Lipid A acyltransferase PagP (D0ZCI3; by sequence model)
- Edwardsiella tarda (strain FL6-60): pagP, Lipid A acyltransferase PagP (E0T5K2; by sequence model)
- Enterobacter cloacae: pagP, Lipid A acyltransferase PagP (D6DRS2; by sequence model)
- Enterobacter lignolyticus (strain SCF1): pagP, Lipid A acyltransferase PagP (E3G4M5; by sequence model)
- Erwinia amylovora (strain ATCC 49946 / CCPPB 0273 / Ea273 / 27-3): pagP, Lipid A acyltransferase PagP (D4I8K8; by sequence model)
- Erwinia amylovora (strain CFBP1430): pagP, Lipid A acyltransferase PagP (D4HYT3; by sequence model)
- Erwinia pyrifoliae (strain DSM 12162 / Ep1/96): pagP, Lipid A acyltransferase PagP (D0FUE8; by sequence model)
- Erwinia pyrifoliae (strain DSM 12163 / CIP 106111 / Ep16/96): pagP, Lipid A acyltransferase PagP (D2T3S6; by sequence model)
- Erwinia sp. (strain Ejp617): pagP, Lipid A acyltransferase PagP (E3DK69; by sequence model)
- Erwinia tasmaniensis (strain DSM 17950 / CFBP 7177 / CIP 109463 / NCPPB 4357 / Et1/99): pagP, Lipid A acyltransferase PagP (B2VBK5; by sequence model)
- Klebsiella pneumoniae subsp. pneumoniae (strain ATCC 700721 / MGH 78578): pagP, Lipid A acyltransferase PagP (A6T684; by sequence model)
- Laribacter hongkongensis (strain HLHK9): pagP, Lipid A acyltransferase PagP (C1D6F2; by sequence model)
- Legionella longbeachae serogroup 1 (strain NSW150): pagP, Lipid A acyltransferase PagP (D3HNB4; by sequence model)
- Legionella pneumophila: pagP, Lipid A acyltransferase PagP (Q93K12; by sequence model)
- Legionella pneumophila (strain Corby): pagP, Lipid A acyltransferase PagP (A5I9H6; by sequence model)
- Legionella pneumophila (strain Lens): pagP, Lipid A acyltransferase PagP (Q5X0J3; by sequence model)
- Legionella pneumophila (strain Paris): pagP, Lipid A acyltransferase PagP (Q5X966; by sequence model)
- Legionella pneumophila serogroup 1 (strain 2300/99 Alcoy): pagP, Lipid A acyltransferase PagP (D5T5P7; by sequence model)
- Legionella pneumophila subsp. pneumophila (strain Philadelphia 1 / ATCC 33152 / DSM 7513): pagP, Lipid A acyltransferase PagP (Q5ZZI5; by sequence model)
- Methylobacillus flagellatus (strain ATCC 51484 / DSM 6875 / VKM B-1610 / KT): pagP1, Lipid A acyltransferase PagP (Q1H2L0; by sequence model)
- Musicola paradisiaca (strain Ech703) (Dickeya paradisiaca) (Dickeya dadantii): pagP, Lipid A acyltransferase PagP (C6C6T1; by sequence model)
- Pantoea ananatis (strain AJ13355): pagP, Lipid A acyltransferase PagP (F2EP14; by sequence model)
- Pantoea ananatis (strain LMG 20103): pagP, Lipid A acyltransferase PagP (D4GM10; by sequence model)
- Pectobacterium atrosepticum (strain SCRI 1043 / ATCC BAA-672) (Erwinia carotovora subsp. atroseptica): pagP, Lipid A acyltransferase PagP (Q6DAS8; by sequence model)
- Pectobacterium carotovorum subsp. carotovorum (strain PC1): pagP, Lipid A acyltransferase PagP (C6DIA0; by sequence model)
- Pectobacterium parmentieri (strain WPP163) (Pectobacterium wasabiae (strain WPP163)): pagP, Lipid A acyltransferase PagP (D0KD36; by sequence model)
- Photorhabdus asymbiotica subsp. asymbiotica (strain ATCC 43949 / 3105-77) (Xenorhabdus luminescens (strain 2)): pagP, Lipid A acyltransferase PagP (C7BTJ1; by sequence model)
- Photorhabdus laumondii subsp. laumondii (strain DSM 15139 / CIP 105565 / TT01) (Photorhabdus luminescens subsp. laumondii): pagP, Lipid A acyltransferase PagP (Q7N3D3; by sequence model)
- Proteus mirabilis (strain HI4320): pagP, Lipid A acyltransferase PagP (B4EYA9; by sequence model)
- Salmonella paratyphi A (strain ATCC 9150 / SARB42): pagP, Lipid A acyltransferase PagP (Q5PM92; by sequence model)
- Salmonella paratyphi C (strain RKS4594): pagP, Lipid A acyltransferase PagP (C0PW57; by sequence model)
- Salmonella typhi: pagP, Lipid A acyltransferase PagP (Q8Z8I4; by sequence model)
- Serratia proteamaculans (strain 568): pagP, Lipid A acyltransferase PagP (A8GAF7; by sequence model)
- Shigella boydii serotype 4 (strain Sb227): pagP, Lipid A acyltransferase PagP (Q324S0; by sequence model)
- Shigella flexneri: pagP, Lipid A acyltransferase PagP (Q83LW9; by sequence model)
- Shigella flexneri serotype 5b (strain 8401): pagP, Lipid A acyltransferase PagP (Q0T6N3; by sequence model)
- Shigella flexneri serotype X (strain 2002017): pagP, Lipid A acyltransferase PagP (D2AA19; by sequence model)
- Sodalis glossinidius (strain morsitans): pagP, Lipid A acyltransferase PagP (Q2NSM3; by sequence model)
- Yersinia enterocolitica serotype O:8 / biotype 1B (strain NCTC 13174 / 8081): pagP, Lipid A acyltransferase PagP (A1JM47; by sequence model)
- Yersinia pestis: pagP, Lipid A acyltransferase PagP (Q8D091; by sequence model)
- Yersinia pestis (strain Z176003): pagP, Lipid A acyltransferase PagP (D5B7J8; by sequence model)
- Yersinia pestis bv. Antiqua (strain Antiqua): pagP, Lipid A acyltransferase PagP (Q1C8Y7; by sequence model)
- Yersinia pestis bv. Antiqua (strain Nepal516): pagP, Lipid A acyltransferase PagP (Q1CH24; by sequence model)
- Yersinia pseudotuberculosis serotype IB (strain PB1/+): pagP, Lipid A acyltransferase PagP (B2K0E2; by sequence model)

Literature: PMID:11013210, PMID:20826347
